Organism: Saccharomyces cerevisiae S288C
Source: CYC2008 curated catalogue

Subunits:
1. MGR1
2. YME1

Method: Affinity Capture-Western,Co-purification
References: PMID 16267274

Complex: i-AAA complex